Disease: Congenital heart defects and skeletal malformations syndrome
KEGG disease H02982
Category: Congenital malformation

Congenital heart defects and skeletal malformations syndrome (CHDSKM) is a rare autosomal dominant disorder caused by mutations in the ABL1 gene. It is characterized by congenital heart defects, skeletal abnormalities, and failure to thrive.

[Genes]
ABL1 (ABL proto-oncogene 1, non-receptor tyrosine kinase)

[Pathways]
Axon guidance (hsa04360)
IGSF CAM signaling (hsa04517)

[Networks]
IgSF CAM signaling (nt06546)

[Classification]
Human diseases in ICD-11 classification > 20 Developmental anomalies > Multiple developmental anomalies or syndromes > LD2F  Syndromes with multiple structural anomalies, without predominant body system involvement
Pathway-based classification of diseases > Cellular processes > nt06546  IgSF CAM signaling

[Cross-references]
ICD-11: LD2F.Y
OMIM: 617602

[References]
Wang X et al. Germline mutations in ABL1 cause an autosomal dominant syndrome characterized by congenital heart defects and skeletal malformations. Nat Genet 49:613-617 (2017) doi:10.1038/ng.3815
Chen CA et al. The expanding clinical phenotype of germline ABL1-associated congenital heart defects and skeletal malformations syndrome. Hum Mutat 41:1738-1744 (2020) doi:10.1002/humu.24075
